Pathway figure: Mechanistic insights into the oncolytic activity of vesicular stomatitis virus in cancer immunotherapy.
Paper: Mechanistic insights into the oncolytic activity of vesicular stomatitis virus in cancer immunotherapy. Boris Simovic, et al. Oncolytic Virother. 2015;4:157-167. PMC4918393, Figure 3

Caption: Wild-type and mutant VSV induce apoptosis via distinct pathways, but cross-talk does occur.Notes: Wild-type VSV M protein-mediated shutdown of host gene expression induces the intrinsic apoptotic pathway involving the release of cytochrome C from mitochondria into the cytosol. Formation of the apoptosome allows for the activation of caspase-9 and downstream caspases, which culminates in the death of the infected cell. VSV∆M51 induces apoptosis via the extrinsic pathway as a consequence of the detection of viral replication intermediates by double-stranded RNA-regulated protein kinase (PKR) and/or via type I interferon signaling. Downstream effects of PKR signaling induce the dimerization of FasR and Daxx to facilitate the phosphorylation of ASK-1. Phosphorylated ASK-1 activates the JNK signaling cascade, leading to the upregulation of proapoptotic factors and increased surface expression of death receptors (eg, the death-inducing signaling complex, DISC, which can activate caspase-3). Additionally, the production of viral proteins induces the endoplasmic reticulum stress response and leads to the activation of caspase-12. Blue arrows indicate points of cross–talk between the intrinsic and extrinsic pathways. The dashed arrows in the figure indicate multi-step processes.Abbreviations: ASK, apoptosis signal-regulating kinase 1; Daxx, Fas death domain-associated-xx; dsRNA, double-stranded RNA; IFN, interferon; MAC, mitochondrial apoptosis-induced channel; MKK4, mitogen-activated protein kinase kinase 4; pASK, phosphorylated ASK; pJNK, phosphorylated JNK; PKR, RNA-regulated protein kinase; pMKK4, phosphorylated mitogen-activated protein kinase kinase 4; VSV, vesicular stomatitis virus.
